Organism: Escherichia coli K-12 MG1655
EC: 7.4.2.10
Location: Cell inner membrane; Peripheral membrane protein
General function: Involved in nucleotide binding
Specific function: Part of the ABC transporter complex gsiABCD involved in glutathione import. Responsible for energy coupling to the transport system

Metabolites
Adenosine triphosphate; ADP; Glutathione; Hydrogen ion; Phosphate; Water

Gene Ontology
Function: adenyl nucleotide binding; adenyl ribonucleotide binding; ATP binding; ATPase activity; binding; catalytic activity; hydrolase activity; hydrolase activity, acting on acid anhydrides; hydrolase activity, acting on acid anhydrides, in phosphorus-containing anhydrides; nucleoside binding; nucleoside-triphosphatase activity; nucleotide binding; purine nucleoside binding; pyrophosphatase activity
Process: establishment of localization; peptide transport; transport

References
PMID 9278503, PMID 16738553, PMID 8905232, PMID 16109926

Protein: Glutathione import ATP-binding protein gsiA (gsiA, b0829, UniProt P75796)